Identification and Evaluation of Colour Change in Rosemary and Biluochun Tea Infusions
Identification and Evaluation of Colour Change in Rosemary and Biluochun Tea Infusions. Yuan Yuan, et al. Metabolites. 2025 Apr;15(4). PMC12029317, F5

Metabolic pathway of flavonoids (the box represents the heatmap of mean values of B, R, and BR in the LC-MS, blue: low content, red: high content)
